Organism: Pseudomonas aeruginosa PAO1
Location: Extracellular
General function: protein secretion by the type II secretion system, protein transport by the Sec complex

Protein: low-molecular-weight alkaline phosphatase B, LapB hypothetical protein (lapB, PA0689)